A drug group

Class:
- Metabolizing enzyme substrate
- DG01644  CYP2D6 substrate
- DG01633  CYP3A/CYP3A4 substrate
- DG02913  CYP3A4 substrate
- Transporter substrate
- DG01665  ABCB1 substrate

The drug group described above: Eliglustat
KEGG drug group DG00148

Members:
- D09893  Eliglustat (USAN/INN)
- D09894  Eliglustat tartrate (JAN/USAN)  <JP/US>

Comment:
- ATC code: A16AX10
